MNXR204110: reaction in the MetaNetX namespace

Reaction: H(+) (MNXM1) [side 1] + ADP (MNXM40333) [side 1] + N'-acetylisoniazid (MNXM6337) [side 2] + phosphate (MNXM9) [side 1] = ATP (MNXM3) [side 1] + N'-acetylisoniazid (MNXM6337) [side 1] + H2O (WATER) [side 1]
Mass and charge balanced. Transport between compartments.

The same reaction in each source database:
- VMH ACISNZDabc: Water [cytosol] + ATP [cytosol] + N-Acetylisoniazid [cytosol] => h [cytosol] + ADP [cytosol] + hydrogenphosphate [cytosol] + N-Acetylisoniazid [extracellular]
- VMH ACISNZDabcpp: Water [cytosol] + ATP [cytosol] + N-Acetylisoniazid [cytosol] => h [cytosol] + ADP [cytosol] + hydrogenphosphate [cytosol] + N-Acetylisoniazid [periplasm]
